# OSBPL7, oxysterol binding protein-like 7 (Homo sapiens)

Lipid-related gene in the LIPID MAPS Proteome Database (LMP006731). Gene ID 114881. UniProt Q8WXP9.

Synonyms: ORP7
Map Location: 17q21
Summary: This gene encodes a member of the oxysterol-binding protein (OSBP) family, a group of intracellular lipid receptors. Like most members, the encoded protein contains an N-terminal pleckstrin homology domain and a highly conserved C-terminal OSBP-like sterol-binding domain. Two transcript variants encoding the same isoform have been identified. [provided by RefSeq, Jul 2008]
Similarity: Belongs to the OSBP family.
GO process: lipid transport (IEA)
Domains: Oxysterol-binding protein; Oxysterol-binding protein, conserved site; Pleckstrin homology domain; Pleckstrin homology-like domain